Text mining of the figure suggests these Homo sapiens genes: BTRCP1, SKP1, RBX1, CUL1

Caption: Activation of the NF-κB signaling pathway. Various stimuli can lead to phosphorylation and activation the IKK complex composed of three subunits, IKKα, IKKβ, and IKKγ. Upon activation, IKKβ phosphorylates two serine residues in IκBα that targets it for degradation by the Cul1-β-TrCP1–E3 ligase complex. As a result, the NF-κB complex (p50 and p65) is released, exposing a nuclear localization signal (NLS) that allows the NF-κB complex to translocate to the nucleus and bind to κB sites in the promoters of downstream genes to induce their transcription.
Paper: Regulation of the Nrf2–Keap1 Antioxidant Response by the Ubiquitin Proteasome System: An Insight into Cullin-Ring Ubiquitin Ligases. Nicole F. Villeneuve, et al. Antioxid Redox Signal. 2010 Dec 1;13(11):1699-1712. PMC2966484, F3
Pathway figure: Activation of the NFKB signaling pathway
